Data on one enzyme class from the literature (BRENDA) (part 17 of 19)
Reaction: release of an N-terminal amino acid, Xaa-/-Yaa-, in which Xaa is preferably Leu, but may be other amino acids including Pro although not Arg or Lys, and Yaa may be Pro. Amino acid amides and methyl esters are also readily hydrolysed, but rates on arylamides are exceedingly low

Stability:
- hexameric LAP is almost completely inactivated, showing 0.6% residual activity, by incubation with 2.5 M GuHCl and 40 mM DTT for 3 h at room temperature; Sus scrofa [Laslo 2009]
- lyophilization, inactivation; Bos taurus [Hanson 1976]
- Mn2+ is absolutely required for stability during purification; Bos taurus [Cappiello 2004]
- Mn2+ is essential for enzyme stability, in absence of Mn2+ the enzyme is inactivated within 48 h; Bos taurus [Cappiello 2004]
- no inactivation; Vibrio proteolyticus [Prescott 1976]
- the enzyme completely loses its activity upon freezing and thawing; Pagrus major [Wu 2008]
- urea 8 M, partial inactivation; Vibrio proteolyticus [Prescott 1976]

Storage:
- -15°C; Aspergillus oryzae [Nakadai 1973a, Nakadai 1973b, Nakadai 1973c, Nakadai 1977]
- -20°C, apoenzyme or active enzyme, several years; Vibrio proteolyticus [Prescott 1976]
- -70°C, 100 mM Tris-HCl buffer, pH 8.0, 6 weeks; Homo sapiens [Kohno 1986]
- -80°C, 10% sucrose, 6 months, more than 90% of the enzyme activity remain; Pagrus major [Wu 2008]
- -80°C, pure enzyme, 0.2 mM MnCl2, 2 weeks, stable; Bos taurus [Cappiello 2004]
- -80°C, purified enzyme after chloroform/octanol extraction purification step, in presence of 0.2 mM Mn2+, stable for at least 2 weeks; Bos taurus [Cappiello 2004]
- -80°C, purified enzyme, in 10 mM sodium phosphate, pH 7.8, 0.02 M magnesium acetate, 2 mM DTT, and 0.05 mM manganese chloride, stable for at least 2 months; Bos taurus [Cappiello 2006]
- 0°C, or -20°C, pH 8.0, 1 year, 70% activity; Brevibacterium linens [Foissy 1978]
- 4°C, 0.1 M Tris-HCl buffer, 1 year; Bos taurus [Hanson 1976]
- 4°C, partially purified enzyme after ion exchange chromatography purification step, stable for at least 6 months; Bos taurus [Cappiello 2004]
- 4°C, partially purified enzyme, 6 months, stable, less stable after further purification; Bos taurus [Cappiello 2004]
- frozen, 6 months; Streptomyces rimosus [Vitale 1986]
- frozen, pH 7-9, presence of MgCl2, indefinitely; Sus scrofa [Delange 1971]
- Storage of crude enzyme solutions at -80, -20, 4 and 25°C for eight weeks reduces activity after the first three weeks of storage at all temperatures. At three weeks, residual activities are inversely proportional to their associated storage temperatures, with activity being reduced to 84, 77, 75 and 64% at temperatures of -80, -20, 4 and 25°C, respectively. Activity remained relatively stable from 4-8 weeks at temperatures of -80, -20 and 25°C. In contrast, samples stored at 4°C exhibit an additional about 10% decrease in activity during this time.; Aspergillus oryzae [Lin 2010]

Organic solvents:
- 1-propanol (resistant to); Aquifex aeolicus [Khan 2000]
- 2-propanol (resistant to); Aquifex aeolicus [Khan 2000]
- Acetone (resistant to); Aquifex aeolicus [Khan 2000]
- acetonitrile (resistant to); Aquifex aeolicus [Khan 2000]
- dimethyl sulfoxide (resistant to); Aquifex aeolicus [Khan 2000]
- dimethylformamide (resistant to); Aquifex aeolicus [Khan 2000]
- dioxane (resistant to); Aquifex aeolicus [Khan 2000]
- Ethanol (resistant to); Aquifex aeolicus [Khan 2000]
- Methanol (resistant to); Aquifex aeolicus [Khan 2000]
- tetrahydrofuran (resistant to); Aquifex aeolicus [Khan 2000]

Crystal structure:
- crystal structure of XoLAP is determined at 2.6 A resolution. The XoLAP crystal contains two complete monomers in its asymmetric unit; Xanthomonas oryzae [Kim 2013]
- crystallization in presence of ZnSO4, NaCl, and 2-methyl-2,4-pentanediol, at pH 7.8 in Tris buffer, X-ray diffraction crystal structure determination and analysis at 1.6 A resolution; Bos taurus [Ogata 1996]
- hanging drop vapour diffusion method. The crystal structure of microginin FR1 from Microcystis sp. bound to bovine lens leucine aminopeptidase is established at 1.73 A resolution; Bos taurus [Kraft 2006]
- purified recombinant His-tagged enzyme LmLAP-A, in the presence of Mn2+, X-ray diffraction structure determination and analysis at 2.5 A resolution, molecular replacement, modelling; Leishmania major [Timm 2017]
- purified recombinant His-tagged enzyme LmLAP-A, X-ray diffraction structure determination and analysis at 2.5 A resolution, molecular replacement, modelling. TcLAP-A crystallizes exclusively under citratecontaining conditions, which leads to the absence of one or both Mn2x02 ions from the active site and hence no electron density for the inhibitors; Trypanosoma cruzi marinkellei [Timm 2017]
- purified recombinant His-tagged enzyme TbLAP-A in complex with inhibitor bestatin, in the presence of ZnCl2 and Mn2+, X-ray diffraction structure determination and analysis, molecular replacement, modelling; Trypanosoma brucei brucei [Timm 2017]
- sitting drop vapor diffusion method. The quaternary structure is built by dimers with a length of 100 A that form the edges of the tetrahedron. All 12 active sites are located on the inside of the tetrahedron. Substrate access is granted by pores with a maximal diameter of 10 A, allowing only small peptides and unfolded proteins access to the active site; Pyrococcus horikoshii [Russo 2004]
- the crystal structure of of the enzyme is determined at 1.6 A resolution in native form and in complex with the inhibitor amastatin, hanging drop, vapour-diffusion method; Pyrococcus horikoshii [Borissenko 2005]
- unliganded crystal structure of LAP-A is determined to 2.20 A resolution; Solanum lycopersicum [Duprez 2014]
- using the hanging-drop vapour-diffusion method using polyethylene glycol as a precipitating agent. The crystals belong to the primitive triclinic space group P1, with unit-cell parameters a: 97.5, b: 100.2, c: 100.4, alpha: 75.4°, beta: 60.9°, gamma: 81.8°. An X-ray diffraction data set is collected to 2.8 A resolution from a single crystal; Helicobacter pylori [Modak 2013]
- Zn2+-Zn2+-enzyme in complex with the peptidomimetic derivative zofenoprilat, soaking of crystals in 20 mM zofenoprilat, X-ray diffraction structure determination and analysis at 1.85 A resolution; Bos taurus [Cappiello 2006]

Cloning:
- a lentivirus is used to induce K-562 cells to overexpress LAP3 (K562-LAP3); Homo sapiens [Wu 2019]
- a myc-His-tagged soluble version starting at amino acid position 155 (lacking the putative transmembrane region) expressed in 293F cells; Homo sapiens [Georgiadou 2010]
- constitutive single copy lap gene, DNA and amino acid sequence determination and analysis, expression in Escherichia coli as His-tagged protein; Leishmania donovani, Leishmania major, Leishmania amazonensis [Morty 2002]
- DNA and amino acid sequence determination and analysis, expression of His-tagged LAP in Escherichia coli; Haemaphysalis longicornis [Hatta 2009]
- DNA and amino acid sequence determination and analysis, overexpression of the full-length gene in parasite cytosol, transgenic parasites are more resistant to bestatin; Plasmodium falciparum [Gardiner 2006]
- DNA and amino acid sequence determination and analysis, phylogenetic analysis, functional expression of His6-tagged enzyme in Spodoptera frugiperda Sf9 insect cells using the baculovirus transfection system; Schistosoma mansoni [McCarthy 2004]
- DNA and amino acid sequence determination and analysis, phylogenetic tree, expression of GST-tagged LAP in Escherichia coli DH12S cells; Babesia gibsoni [Jia 2009]
- DNA sequence determination, overexpression of a LAP fusion protein in Escherichia coli; Arabidopsis thaliana [Walling 2004]
- DNA sequence determination, overexpression of mature LAP-A, His6-tagged LAP-A and pre-LAP-A in Escherichia coli; Solanum lycopersicum [Walling 2004]
- DNA sequence determination, overexpression of pre-LAP protein in Escherichia coli; Solanum tuberosum [Walling 2004]
- expressed as a His-tagged fusion protein in Escherichia coli; Vibrio proteolyticus [Hernandez-Moreno 2015]
- expressed in Escherichia coli; Vibrio cholerae, Helicobacter pylori [Lutfullah 2009, Modak 2013]
- expressed in Escherichia coli as a His-tagged fusion protein; Solanum lycopersicum, Staphylococcus aureus, Fasciola gigantica, Xanthomonas oryzae, Clonorchis sinensis, Mycoplasma hyopneumoniae [Duprez 2014, Carroll 2013, Changklungmoa 2012, Scranton 2012, Kim 2013, Kang 2012, Jarocki 2015, Changklungmoa 2013]
- expressed in Escherichia coli BL21; Thermotoga maritima [Ratnayake 2003]
- expressed in Escherichia coli BL21 cells; Paragonimus westermani [Song 2008]
- expressed in Escherichia coli M15 cells; Geobacillus kaustophilus [Chi 2008]
- expressed in Sf9 cells using the baculovirus system; Homo sapiens [Papakyriakou 2015]
- expression in COS-7 and in CHO cells, secretion from recombinant COS-7 cells; Homo sapiens [Hattori 2000]
- expression in Escherichia coli; Arabidopsis thaliana, Aquifex aeolicus, Haemaphysalis longicornis, Pyrococcus horikoshii [Bartling 1994, Khan 2000, Hatta 2006, Dura 2005]
- expression in Sf9 cells; Plasmodium falciparum [Stack 2007]
- expression of a DNA library in Salmonella typhimurium, DNA and sequence determination and analysis, expression of the full length enzyme in Salmonella typhimurium strain TN5179; Salmonella enterica [Mathew 2000]
- expression of GST-tagged wild-type and mutant enzymes in Escherichia coli strain BL21(DE3), transient expression in COS-7 cells and in HEK-293 cells; Mus musculus [Yamazaki 2004]
- expression of LAP in Escherichia coli strain BL21; Plasmodium vivax [Lee 2010]
- from an adipocyte tissue cDNA library; Homo sapiens [Hattori 2004]
- gene LAP, DNA and amino acid sequence determination and analysis, sequence comparisons, recombinant expression of His-tagged enzyme in Escherichia coli strain BL21(DE3); Echinococcus granulosus [Wu 2018]
- gene LAP, quantitative real-time PCR expression analysis, recombinant expression of V5-tagged TbLAP1 in Trypanosoma brucei, recombinant ectopic expression of HA-tagged TbLAP1 in procyclic Trypanosoma brucei; Trypanosoma brucei brucei [Pena-Diaz 2017]
- gene lap, recombinant expression of His-tagged enzyme in Escherichia coli; Leishmania major, Trypanosoma cruzi marinkellei [Timm 2017]
- gene lap, recombinant expression of His-tagged enzyme in Escherichia coli, overexpression of c-Myc-tagged LAP-A in Trypanosoma brucei parasites cytosol; Trypanosoma brucei brucei [Timm 2017]
- gene LAP, sequence comparions and phylogenetic analysis, recombinant expression of His6-tagged TF-fused AcLAPr in Escherichia coli strain BL21, recombinant expression of EGFP-tagged enzyme in Acanthamoeba castellanii trophozoites; Acanthamoeba castellanii [Lee 2015]
- gene lap, sequence comparisons, functional recombinant expression of His-tagged wild-type and mutant enzymes in Escherichia coli strain Transetta (DE3); Pseudoalteromonas telluritireducens [Zhang 2018a]
- gene lap1, recombinant expression of His-tagged enzyme in Escherichia coli strain BL21(DE3); Schistosoma mansoni [Maggioli 2018]
- gene lap1, recombinant overexpression of truncated Lap1 without a signal peptide in Pichia pastoris; Aspergillus sojae [Huang 2015]
- gene lap2, recombinant expression of His-tagged enzyme in Escherichia coli strain BL21(DE3); Schistosoma mansoni [Maggioli 2018]
- gene paaP, cloning in Escherichia coli strain DH5alpha; Pseudomonas aeruginosa [Zhao 2018]
- gene pepA, recombinant overexpression in Escherichia coli strain JM101; Escherichia coli [Nguyen Le Minh 2016]
- genotyping; Homo sapiens [Mitsui 2004]
- His-tagged LAP expression in insect cells; Plasmodium falciparum [Maric 2009]
- His-tagged protein expressed in Escherichia coli BL21(DE3); Trypanosoma cruzi [Cadavid-Restrepo 2011]
- His-tagged protein expressed in Escherichia coli M15 [pREP4]; Cryptosporidium parvum [Kang 2011]
- His-tagged protein expressed in Escherichia coli Rosetta-gami B (DE3) pLysS; Arabidopsis thaliana [Waditee-Sirisattha 2011]
- His-tagged thioredoxin-fusion protein expressed in Escherichia coli; Fasciola hepatica [Maggioli 2011]
- isozyme ERAP1, DNA and amino acid sequence determination and analysis, expression analysis in EBV-B and tumor cell lines, recombinant expression in HeLa cells; Homo sapiens [Fruci 2006]
- isozyme ERAP2, DNA and amino acid sequence determination and analysis, expression analysis in EBV-B and tumor cell lines, recombinant expression in HeLa cells; Homo sapiens [Fruci 2006]
- overexpressed in Aspergillus oryzae RIB40; Aspergillus oryzae [Matsushita-Morita 2011]
- overexpression in Escherichia coli; Solanum lycopersicum, Phaseolus vulgaris, Hordeum vulgare [Gu 1999, Walling 2004]
- overexpression of free and His-tagged enzyme in peptidase A-deficient Escherichia coli strain DS957 xerB:Tn5; Solanum lycopersicum [Gu 2000]
- overexpression of His-tagged wild-type and mutants in Escherichia coli; Solanum lycopersicum [Gu 2002]
- phylogenetic tree, expression of GST-tagged LAP in Escherichia coli strain BL21, construction of a HA-tagged enzyme; Toxoplasma gondii [Jia 2010]
- recombinant CsLAP2 is expressed and purified in Escherichia coli BL21; Clonorchis sinensis [Deng 2012]
- recombinant expression in Pichia pastoris strain GS115, the enzyme is secreted, the recombinant enzyme level is 7.1 times that of wild-type Bacillus subtilis strain Zj016, subcloning in Escherichia coli strain JM109; Bacillus subtilis [Xi 2015]
- SmLAP1 and SmLAP2, cloning of two discrete LAPs genes, DNA and amino acid sequence determination, genome loci structure, phylogenetic tree, overview; Schistosoma mansoni [Rinaldi 2009]
- TpLAP, DNA and amino acid sequence determination and analysis, sequence comparisons, quantitative real-time PCR enzyme expression analysis, recombinant expression of soluble GST-tagged TpLAP in Escherichia coli strain Transetta (DE3), subcloning in Escherichia coli strain DH5alpha cells; Taenia pisiformis [Zhang 2018b]

Enzyme: EC 3.4.11.1: leucyl aminopeptidase.

References:
[Ogata 1996] Ogata, K.; Ohno, R.; Morioka, S.; Terao, K. Further study on association of 5SrRNA-L5 protein complex and methionyl-tRNA to methionyl-tRNA synthetase in the macromolecular aminoacyl-tRNA synthetase complex (1996), J. Biochem., 120, 869-880.
[Delange 1971] Delange, R.J.; Smith, E.L. Leucine aminopeptidase and other N-terminal exopeptidases (1971), The Enzymes, 2nd Ed. (Boyer, P. D. , Lardy, H. , Myrbäck, K. , eds. ), 3, 81-118.
[Prescott 1976] Prescott, J.M.; Wilkes, S.H. Aeromonas aminopeptidase (1976), Methods Enzymol., 45, 530-543.
[Kohno 1986] Kohno, H.; Kanda, S.; Kanno, T. Immunoaffininty purification and characterization of leucine aminopeptidase from human liver (1986), J. Biol. Chem., 61, 10744-10748.
[Vitale 1986] Vitale, L.; Renko, M.; Lenarcic, B.; Turk, V.; Pokorny, M. Streptomyces rimosus extracellular proteases (1986), Appl. Microbiol. Biotechnol., 23, 449-455.
[Foissy 1978] Foissy, H. Some properties of aminopeptidase from Brevibacterium linens (1978), FEMS Microbiol. Lett., 3, 207-210.
[Nakadai 1973a] Nakadai, T.; Nasuno, S.; Iguchi, N. Purification and properties of leucine aminopeptidase I from Aspergillus oryzae (1973), Agric. Biol. Chem., 37, 757-765.
[Nakadai 1973b] Nakadai, T.; Nasuno, S.; Iguchi, N. Purification and properties of leucine aminopeptidase II from Aspergillus oryzae (1973), Agric. Biol. Chem., 37, 767-774.
[Nakadai 1973c] Nakadai, T.; Nasuno, S.; Iguchi, N. Purification and properties of aminopeptidase III from Aspergillus oryzae (1973), Agric. Biol. Chem., 37, 775-782.
[Nakadai 1977] Nakadai, S.; Nasuno, S. Purification and properties of leucine aminopeptidase IV from Aspergillus oryzae (1977), Agric. Biol. Chem., 41, 1657-1666.
[Hanson 1976] Hanson, H.; Frohne, M. Crystalline leucine aminopeptidase from lens (1976), Methods Enzymol., 45, 504-521.
[Bartling 1994] Bartling, D.; Nosek, J. Molecular and immunological characterization of leucine aminopeptidase in Arabidopsis thaliana: A new antibody suggests a semi-constitutive regulation of aphylogenetically old enzyme (1994), Plant Sci., 9, 199-209.
[Gu 1999] Gu, Y.Q.; Holzer, F.M.; Walling, L. Overexpression, purification and biochemical characterization of the wound-induced leucine aminopeptidase of tomato (1999), Eur. J. Biochem., 263, 726-735.
[Mathew 2000] Mathew, Z.; Knox, T.M.; Miller, C.G. Salmonella enterica serovar Typhimurium peptidase B is a leucyl aminopeptidase with specificity for acidic amino acids (2000), J. Bacteriol., 182, 3383-3393.
[Cappiello 2004] Cappiello, M.; Lazzarotti, A.; Buono, F.; Scaloni, A.; D'ambrosio, C.; Amodeo, P.; Mendez, B.L.; Pelosi, P.; Del Corso, A.; Mura, U. New role for leucyl aminopeptidase in glutathione turnover (2004), Biochem. J., 378, 35-44.
[Khan 2000] Khan, A.R.; Nirasawa, S.; Kaneko, S.; Shimonishi, T.; Hyashi, K. Characterization of a solvent resistant and thermostable aminopeptidase from the hyperthermophilic bacterium, Aquifex aeolicus (2000), Enzyme Microb. Technol., 27, 83-88.
[Gu 2000] Gu, Y.Q.; Walling, L.L. Specificity of the wound-induced leucine aminopeptidase (LAP-A) of tomato. Activity on dipeptide and tripeptide substrates (2000), Eur. J. Biochem., 267, 1178-1187.
[Gu 2002] Gu, Y.Q.; Walling, L.L. Identification of residues critical for activity of the wound-induced leucine aminopeptidase (LAP-A) of tomato (2002), Eur. J. Biochem., 269, 1630-1640.
[Hattori 2000] Hattori, A.; Kitatani, K.; Matsumoto, H.; Miyazawa, S.; Rogi, T.; Tsuruoka, N.; Mizutani, S.; Natori, Y.; Tsujimoto, M. Characterization of recombinant human adipocyte-derived leucine aminopeptidase expressed in chinese hamster ovary cells (2000), J. Biochem., 128, 755-762.
[Morty 2002] Morty, R.E.; Morehead, J. Cloning and characterization of a leucyl aminopeptidase from three pathogenic Leishmania species (2002), J. Biol. Chem., 29, 26057-26065.
[Cappiello 2006] Cappiello, M.; Alterio, V.; Amodeo, P.; Del Corso, A.; Scaloni, A.; Pedone, C.; Moschini, R.; De Donatis, G.M.; De Simone, G.; Mura, U. Metal ion substitution in the catalytic site greatly affects the binding of sulfhydryl-containing compounds to leucyl aminopeptidase (2006), Biochemistry, 45, 3226-3234.
[Mitsui 2004] Mitsui, T.; Nomura, S.; Itakura, A.; Mizutani, S. Role of aminopeptidases in the blood pressure regulation (2004), Biol. Pharm. Bull., 27, 768-771.
[Hattori 2004] Hattori, A.; Tsujimoto, M. Processing of antigenic peptides by aminopeptidases (2004), Biol. Pharm. Bull., 27, 777-780.
[Yamazaki 2004] Yamazaki, T.; Akada, T.; Niizeki, O.; Suzuki, T.; Miyashita, H.; Sato, Y. Puromycin-insensitive leucyl-specific aminopeptidase (PILSAP) binds and catalyzes PDK1, allowing VEGF-stimulated activation of S6K for endothelial cell proliferation and angiogenesis (2004), Blood, 104, 2345-2352.
[Walling 2004] Walling, L.L. Leucyl aminopeptidase (plant) (2004), Handbook of Proteolytic Enzymes (2nd Edition), 1, 901-905.
[McCarthy 2004] McCarthy, E.; Stack, C.; Donnelly, S.M.; Doyle, S.; Mann, V.H.; Brindley, P.J.; Stewart, M.; Day, T.A.; Maule, A.G.; Dalton, J.P. Leucine aminopeptidase of the human blood flukes, Schistosoma mansoni and Schistosoma japonicum (2004), Int. J. Parasitol., 34, 703-714.
[Russo 2004] Russo, S.; Baumann, U. Crystal structure of a dodecameric tetrahedral-shaped aminopeptidase (2004), J. Biol. Chem., 279, 51275-51281.
[Gardiner 2006] Gardiner, D.L.; Trenholme, K.R.; Skinner-Adams, T.S.; Stack, C.M.; Dalton, J.P. Overexpression of leucyl aminopeptidase in Plasmodium falciparum parasites. Target for the antimalarial activity of bestatin (2006), J. Biol. Chem., 281, 1741-1745.
[Fruci 2006] Fruci, D.; Ferracuti, S.; Limongi, M.Z.; Cunsolo, V.; Giorda, E.; Fraioli, R.; Sibilio, L.; Carroll, O.; Hattori, A.; Van Endert, P.M.; Giacomini, P. Expression of endoplasmic reticulum aminopeptidases in EBV-B cell lines from healthy donors and in leukemia/lymphoma, carcinoma, and melanoma cell lines (2006), J. Immunol., 176, 4869-4879.
[Kraft 2006] Kraft, M.; Schleberger, C.; Weckesser, J.; Schulz, G.E. Binding structure of the leucine aminopeptidase inhibitor microginin FR1 (2006), FEBS Lett., 580, 6943-6947.
[Hatta 2006] Hatta, T.; Kazama, K.; Miyoshi, T.; Umemiya, R.; Liao, M.; Inoue, N.; Xuan, X.; Tsuji, N.; Fujisaki, K. Identification and characterisation of a leucine aminopeptidase from the hard tick Haemaphysalis longicornis (2006), Int. J. Parasitol., 36, 1123-1132.
[Stack 2007] Stack, C.M.; Lowther, J.; Cunningham, E.; Donnelly, S.; Gardiner, D.L.; Trenholme, K.R.; Skinner-Adams, T.S.; Teuscher, F.; Grembecka, J.; Mucha, A.; Kafarski, P.; Lua, L.; Bell, A.; Dalton, J.P. Characterization of the Plasmodium falciparum M17 leucyl aminopeptidase. A protease involved in amino acid regulation with potential for antimalarial drug development (2007), J. Biol. Chem., 282, 2069-2080.
[Chi 2008] Chi, M.C.; Ong, P.L.; Hsu, W.H.; Chen, Y.H.; Huang, H.B.; Lin, L.L. Role of the invariant Asn345 and Asn435 residues in a leucine aminopeptidase from Bacillus kaustophilus as evaluated by site-directed mutagenesis (2008), Int. J. Biol. Macromol., 43, 481-487.
[Wu 2008] Wu, G.P.; Cao, M.J.; Chen, Y.; Liu, B.X.; Su, W.J. Leucine aminopeptidase from red sea bream (Pagrus major) skeletal muscle: purification, characterization, cellular location, and tissue distribution (2008), J. Agric. Food Chem., 56, 9653-9660.
[Song 2008] Song, S.M.; Park, J.H.; Kim, J.; Kim, S.I.; Hong, Y.C.; Kong, H.H.; Chung, D.I. Identification and characterization of Paragonimus westermani leucine aminopeptidase (2008), Parasitol. Int., 57, 334-341.
[Lutfullah 2009] Lutfullah, G.; Azhar, N.; Amin, F.; Khan, Z.; Azim, M.K.; Shouqat, K.; Noor, S.; Ali, R. Structural bioinformatics of Vibrio cholerae aminopeptidase A (PepA) monomer (2009), Protein Pept. Lett., 16, 36-45.
[Maric 2009] Maric, S.; Donnelly, S.M.; Robinson, M.W.; Skinner-Adams, T.; Trenholme, K.R.; Gardiner, D.L.; Dalton, J.P.; Stack, C.M.; Lowther, J. The M17 leucine aminopeptidase of the malaria parasite Plasmodium falciparum: importance of active site metal ions in the binding of substrates and inhibitors (2009), Biochemistry, 48, 5435-5439.
[Laslo 2009] Laslo, A.C.; Ganea, E.; Obinger, C. Refolding of hexameric porcine leucine aminopeptidase using a cationic detergent and dextrin-10 as artificial chaperones (2009), J. Biotechnol., 140, 162-168.
[Hatta 2009] Hatta, T.; Tsuji, N.; Miyoshi, T.; Alim, M.A.; Islam, M.K.; Fujisaki, K. Leucine aminopeptidase in the ixodid tick Haemaphysalis longicornis: endogenous expression profiles in midgut (2009), J. Vet. Med. Sci., 71, 589-594.
[Rinaldi 2009] Rinaldi, G.; Morales, M.E.; Alrefaei, Y.N.; Cancela, M.; Castillo, E.; Dalton, J.P.; Tort, J.F.; Brindley, P.J. RNA interference targeting leucine aminopeptidase blocks hatching of Schistosoma mansoni eggs (2009), Mol. Biochem. Parasitol., 167, 118-126.
[Jia 2010] Jia, H.; Nishikawa, Y.; Luo, Y.; Yamagishi, J.; Sugimoto, C.; Xuan, X. Characterization of a leucine aminopeptidase from Toxoplasma gondii (2010), Mol. Biochem. Parasitol., 170, 1-6.
[Lee 2010] Lee, J.Y.; Song, S.M.; Seok, J.W.; Jha, B.K.; Han, E.T.; Song, H.O.; Yu, H.S.; Hong, Y.; Kong, H.H.; Chung, D.I. M17 leucine aminopeptidase of the human malaria parasite Plasmodium vivax (2010), Mol. Biochem. Parasitol., 170, 45-48.
[Jia 2009] Jia, H.; Terkawi, M.A.; Aboge, G.O.; Goo, Y.K.; Luo, Y.; Li, Y.; Yamagishi, J.; Nishikawa, Y.; Igarashi, I.; Sugimoto, C.; Fujisaki, K.; Xuan, X. Characterization of a leucine aminopeptidase of Babesia gibsoni (2009), Parasitology, 136, 945-952.
[Lin 2010] Lin, S.; Chen, L.; Wen, C.; Chu, W. Extracellular leucine aminopeptidase produced by Aspergillus oryzae LL1 and LL2 (2010), Afr. J. Microbiol. Res., 4, 158-168.
[Cadavid-Restrepo 2011] Cadavid-Restrepo, G.; Gastardelo, T.; Faudry, E.; De Almeida, H.; Bastos, I.; Negreiros, R.; Lima, M.; Assump?ß?£o, T.; Almeida, K.; Ragno, M.; Ebel, C.; Ribeiro, B.; Felix, C.; Santana, J. The major leucyl aminopeptidase of Trypanosoma cruzi (LAPTc) assembles into a homohexamer and belongs to the M17 family of metallopeptidases (2011), BMC Biochem., 12, 46.
[Matsushita-Morita 2011] Matsushita-Morita, M.; Tada, S.; Suzuki, S.; Hattori, R.; Marui, J.; Furukawa, I.; Yamagata, Y.; Amano, H.; Ishida, H.; Takeuchi, M.; Kashiwagi, Y.; Kusumoto, K. Overexpression and characterization of an extracellular leucine aminopeptidase from Aspergillus oryzae (2011), Curr. Microbiol., 62, 557-564.
[Georgiadou 2010] Georgiadou, D.; Hearn, A.; Evnouchidou, I.; Chroni, A.; Leondiadis, L.; York, I.A.; Rock, K.L.; Stratikos, E. Placental leucine aminopeptidase efficiently generates mature antigenic peptides in vitro but in patterns distinct from endoplasmic reticulum aminopeptidase 1 (2010), J. Immunol., 185, 1584-1592.
[Waditee-Sirisattha 2011] Waditee-Sirisattha, R.; Shibato, J.; Rakwal, R.; Sirisattha, S.; Hattori, A.; Nakano, T.; Takabe, T.; Tsujimoto, M. The Arabidopsis aminopeptidase LAP2 regulates plant growth, leaf longevity and stress response (2011), New Phytol., 191, 958-969.
[Kang 2011] Kang, J.; Ju, H.; Sohn, W.; Na, B. Molecular cloning and characterization of a M17 leucine aminopeptidase of Cryptosporidium parvum (2011), Parasitology, 138, 682-690.
[Maggioli 2011] Maggioli, G.; Acosta, D.; Silveira, F.; Rossi, S.; Giacaman, S.; Basika, T.; Gayo, V.; Rosadilla, D.; Roche, L.; Tort, J.; Carmona, C. The recombinant gut-associated M17 leucine aminopeptidase in combination with different adjuvants confers a high level of protection against Fasciola hepatica infection in sheep (2011), Vaccine, 29, 9057-9063.
[Dura 2005] Dura, M.A.; Receveur-Brechot, V.; Andrieu, J.P.; Ebel, C.; Schoehn, G.; Roussel, A.; Franzetti, B. Characterization of a TET-like aminopeptidase complex from the hyperthermophilic archaeon Pyrococcus horikoshii (2005), Biochemistry, 44, 3477-3486.
[Borissenko 2005] Borissenko, L.; Groll, M. Crystal structure of TET protease reveals complementary protein degradation pathways in prokaryotes (2005), J. Mol. Biol., 346, 1207-1219.
[Duprez 2014] Duprez, K.; Scranton, M.A.; Walling, L.L.; Fan, L. Structure of tomato wound-induced leucine aminopeptidase sheds light on substrate specificity (2014), Acta Crystallogr. Sect. D, 70, 1649-1658.
[Modak 2013] Modak, J.K.; Roujeinikova, A. Cloning, purification and preliminary crystallographic analysis of the Helicobacter pylori leucyl aminopeptidase-bestatin complex (2013), Acta Crystallogr. Sect. F, 69, 1011-1014.
[Carroll 2013] Carroll, R.K.; Veillard, F.; Gagne, D.T.; Lindenmuth, J.M.; Poreba, M.; Drag, M.; Potempa, J.; Shaw, L.N. The Staphylococcus aureus leucine aminopeptidase is localized to the bacterial cytosol and demonstrates a broad substrate range that extends beyond leucine (2013), Biol. Chem., 394, 791-803.
[Changklungmoa 2012] Changklungmoa, N.; Chaithirayanon, K.; Kueakhai, P.; Meemon, K.; Riengrojpitak, S.; Sobhon, P. Molecular cloning and characterization of leucine aminopeptidase from Fasciola gigantica (2012), Exp. Parasitol., 131, 283-291.
[Scranton 2012] Scranton, M.A.; Yee, A.; Park, S.Y.; Walling, L.L. Plant leucine aminopeptidases moonlight as molecular chaperones to alleviate stress-induced damage (2012), J. Biol. Chem., 287, 18408-18417.
[Papakyriakou 2015] Papakyriakou, A.; Zervoudi, E.; Tsoukalidou, S.; Mauvais, F.X.; Sfyroera, G.; Mastellos, D.C.; van Endert, P.; Theodorakis, E.A.; Vourloumis, D.; Stratikos, E. 3,4-diaminobenzoic acid derivatives as inhibitors of the oxytocinase subfamily of m1 aminopeptidases with immune-regulating properties (2015), J. Med. Chem., 58, 1524-1543.
[Kim 2013] Kim, J.K.; Natarajan, S.; Park, H.; Huynh, K.H.; Lee, S.H.; Kim, J.G.; Ahn, Y.J.; Kang, L.W. Crystal structure of XoLAP, a leucine aminopeptidase, from Xanthomonas oryzae pv. oryzae (2013), J. Microbiol., 51, 627-632.
[Hernandez-Moreno 2015] Hernandez-Moreno, A.; Perdomo-Abundez, F.; Perez-Medina Martinez, V.; Luna-Barcenas, G.; Villasenor-Ortega, F.; Perez, N.; Lopez-Morales, C.; Flores-Ortiz, L.; Medina-Rivero, E. Structural and functional characterization of a recombinant leucine aminopeptidase (2015), J. Mol. Catal. B, 113, 39-46.
[Kang 2012] Kang, J.; Ju, H.; Ju, J.; Sohn, W.; Kim, T.; Bahk, Y.; Hong, S.; Na, B. Comparative biochemical and functional properties of two leucine aminopeptidases of Clonorchis sinensis (2012), Mol. Biochem. Parasitol., 182, 17-26.
[Deng 2012] Deng, C.; Sun, J.; Li, X.; Wang, L.; Hu, X.; Wang, X.; Chen, W.; Lv, X.; Liang, C.; Li, W.; Huang, Y.; Li, R.; Wu, Z.; Yu, X.; Xu, J. Molecular identification and characterization of leucine aminopeptidase 2, an excretory-secretory product of Clonorchis sinensis (2012), Mol. Biol. Rep., 39, 9817-9826.
[Jarocki 2015] Jarocki, V.M.; Santos, J.; Tacchi, J.L.; Raymond, B.B.; Deutscher, A.T.; Jenkins, C.; Padula, M.P.; Djordjevic, S.P. MHJ_0461 is a multifunctional leucine aminopeptidase on the surface of Mycoplasma hyopneumoniae (2015), Open biology, 5, 140175.
[Changklungmoa 2013] Changklungmoa, N.; Kueakhai, P.; Riengrojpitak, S.; Chaithirayanon, K.; Chaichanasak, P.; Preyavichyapugdee, N.; Chantree, P.; Sansri, V.; Itagaki, T.; Sobhon, P. Immunization with recombinant leucine aminopeptidase showed protection against Fasciola gigantica in mice (2013), Parasitol. Res., 112, 3653-3659.
[Ratnayake 2003] Ratnayake, S.; Selvarkumar, P.; Hayashi, K. A putative proline iminopeptidase of Thermotoga maritima is a leucine aminopeptidase with lysine-p-nitroanilide hydrolyzing activity (2003), Enzyme Microb. Technol., 32, 414-421 .
[Huang 2015] Huang, W.Q.; Zhong, L.F.; Meng, Z.Z.; You, Z.J.; Li, J.Z.; Luo, X.C. The structure and enzyme characteristics of a recombinant leucine aminopeptidase rLap1 from Aspergillus sojae and its application in debittering (2015), Appl. Biochem. Biotechnol., 177, 190-206 .
[Zhang 2018a] Zhang, H.; Wang, H.; Liu, R.; Wang, L.; Song, L. Cloning and characterization of a leucine aminopeptidase from Pseudoalteromonas telluritireducens DSM 16098, a strain isolated from hydrothermal vents fluid (2018), Deep-Sea Res. Part I: Oceanogr. Res. Pap., 138, 114-121 .
[Wu 2019] Wu, H.; Jiang, W.; Li, B.; Yang, H.; Zhao, X.; Zhang, H.; Wang, S.; Peng, L.; Wang, L.; Wang, X.; Dai, G.; Fang, C. A new method to evaluate the enzyme-suppressing activity of a leucine aminopeptidase 3 inhibitor (2019), Drug Discov. Ther., 13, 17-21 .
[Zhao 2018] Zhao, T.; Zhang, Y.; Wu, H.; Wang, D.; Chen, Y.; Zhu, M.-J.; Ma, L.Z. Extracellular aminopeptidase modulates biofilm development of Pseudomonas aeruginosa by affecting matrix exopolysaccharide and bacterial cell death (2018), Environ. Microbiol. Rep., 10, 583-593 .
[Zhang 2018b] Zhang, S.; Cai, X.; Luo, X.; Wang, S.; Guo, A.; Hou, J.; Wu, R. Molecular cloning and characterization of leucine aminopeptidase gene from Taenia pisiformis (2018), Exp. Parasitol., 186, 1-9 .
[Nguyen Le Minh 2016] Nguyen Le Minh, P.; Nadal, M.; Charlier, D. The trigger enzyme PepA (aminopeptidase A) of Escherichia coli, a transcriptional repressor that generates positive supercoiling (2016), FEBS Lett., 590, 1816-1825 .
[Wu 2018] Wu, M.; Yan, M.; Xu, J.; Liang, Y.; Gu, X.; Xie, Y.; Jing, B.; Lai, W.; Peng, X.; Yang, G. Expression, tissue localization and serodiagnostic potential of Echinococcus granulosus leucine aminopeptidase (2018), Int. J. Mol. Sci., 19, 1063-1075 .
[Xi 2015] Xi, H.; Tian, Y.; Zhou, N.; Zhou, Z.; Shen, W. Characterization of an N-glycosylated Bacillus subtilis leucine aminopeptidase expressed in Pichia pastoris (2015), J. Basic Microbiol., 55, 236-246 .
[Maggioli 2018] Maggioli, G.; Rinaldi, G.; Giaudrone, I.; Berasain, P.; Tort, J.F.; Brindley, P.J.; Carmona, C. Expression, purification and characterization of two leucine aminopeptidases of the blood fluke, Schistosoma mansoni (2018), Mol. Biochem. Parasitol., 219, 17-23 .
[Timm 2017] Timm, J.; Valente, M.; Garcixada-Caballero, D.; Wilson, K.; Gonzalez-Pacanowska, D. Structural characterization of acidic M17 leucine aminopeptidases from the TriTryps and evaluation of their role in nutrient starvation in Trypanosoma brucei (2017), mSphere, 2, e00226-17 .
[Lee 2015] Lee, Y.R.; Na, B.K.; Moon, E.K.; Song, S.M.; Joo, S.Y.; Kong, H.H.; Goo, Y.K.; Chung, D.I.; Hong, Y. Essential role for an M17 leucine aminopeptidase in encystation of Acanthamoeba castellanii (2015), PLoS ONE, 10, e0129884 .
[Pena-Diaz 2017] Pena-Diaz, P.; Vancova, M.; Resl, C.; Field, M.C.; Lukes, J. A leucine aminopeptidase is involved in kinetoplast DNA segregation in Trypanosoma brucei (2017), PLoS Pathog., 13, e1006310 .